Curated chemical-gene interactions, Comparative Toxicogenomics Database
Organism: Homo sapiens

The compound results in decreased activity of protein:
- KCNN1 (PMID 10696100)
- KCNN2 (PMID 10991935)

Interactions in context:
- the compound inhibits the reaction [[cyclohexyl-(2-(3,5-dimethylpyrazol-1-yl)-6-methylpyrimidin-4-yl)amine results in increased activity of KCNN2 protein] which results in increased import of Thallium] (PMID 17486140)
- the compound inhibits the reaction [[cyclohexyl-(2-(3,5-dimethylpyrazol-1-yl)-6-methylpyrimidin-4-yl)amine results in increased activity of KCNN3 protein] which results in increased import of Thallium] (PMID 17486140)

Compound: Apamin (MeSH D001030)
